Metreleptin (USAN/INN)
KEGG drug D05014
Also called: Mettreleptin (genetical recombination) (JAN); Metreleptin (TN); Myalept (TN)

[Properties]
Formula: C714H1167N191O221S6
Exact mass: 16145.4275
Mol weight: 16155.46
Type: Peptide
Sequence: MVPIQKVQDD TKTLIKTIVT RINDISHTQS VSSKQKVTGL DFIPGLHPIL TLSKMDQTLA VYQQILTSMP SRNVIQISND LENLRDLLHV LAFSKSCHLP WASGLETLDS LGGVLEASGY STEVVALSRL QGSLQDMLWQ LDLSPGC (Disulfide bridge: 97-147)

[Efficacy]
Metabolic homeostasis regulator, Leptin receptor agonist

[Diseases]
Lipodystrophy

[Targets]
LEPR (CD295)

[Pathways of the targets]
Cytokine-cytokine receptor interaction (hsa04060)
Neuroactive ligand-receptor interaction (hsa04080)
Adipocytokine signaling pathway (hsa04920)

[Interactions]
Drug interaction

[Classification]
Anatomical Therapeutic Chemical (ATC) classification > A ALIMENTARY TRACT AND METABOLISM > A16 OTHER ALIMENTARY TRACT AND METABOLISM PRODUCTS > A16A OTHER ALIMENTARY TRACT AND METABOLISM PRODUCTS > A16AA Amino acids and derivatives > A16AA07 Metreleptin
USP drug classification > Gastrointestinal Agents > Gastrointestinal Agents, Other > Metreleptin
Therapeutic category of drugs in Japan > 2  Agents affecting individual organs > 24  Hormones > 249  Miscellaneous > 2499  Others
Target-based classification of drugs > Cytokines and receptors > Cytokine receptors > CSF and other factor receptors > LEPR (CD295)
New drug approvals in the USA [br08319.html] > New molecular entities and new therapeutic biological products
New drug approvals in Europe [br08329.html] > European public assessment reports (EPAR) authorised medicine
New drug approvals in Japan [br08318.html] > Drugs with new active ingredients
New drug approvals in the USA, Europe and Japan [br08328.html] > Approval dates by FDA, EMA and PMDA

[Comment]
Leptin analog
Treatment of obesity and related disorders
Therapeutic category: 2499
ATC code: A16AA07
Product: D05014<JP/US>

[Cross-references]
CAS: 186018-45-1
PubChem: 47206741
